Organism: Botrytis cinerea (Noble rot fungus) (Botryotinia fuckeliana)

Member: Bifunctional UDP-4-keto-6-deoxyglucose-3,5-epimerase/-4-reductase, UniProt F8U972, EC 1.1.1.-, 5.1.3.-
  UDP-4-dehydro-6-deoxy-alpha-D-glucose => UDP-4-dehydro-beta-L-rhamnose [RHEA:56888] PMID:22102281
  UDP-4-dehydro-beta-L-rhamnose + NADPH + H(+) => UDP-beta-L-rhamnose + NADP(+) [RHEA:56892] PMID:22102281
  Evidence for the pathway: experimental (PMID:22102281)
Member: UDP-D-glucose 4,6-dehydratase, gene UG46DH, UniProt F8U971, EC 4.2.1.76
  UDP-alpha-D-glucose => UDP-4-dehydro-6-deoxy-alpha-D-glucose + H2O [RHEA:21500] PMID:22102281
  Cofactors: NAD(+)
  Function: UDP-glucose 4,6-dehydratase involved in rhamnose-containing glycan biosynthesis by converting UDP-glucose into UDP-4-keto-6-deoxyglucose (PubMed:22102281). Rhamnose-containing glycans are involved in processes that affect host-pathogen interactions, including adhesion, recognition, virulence and biofilm formation (PubMed:22102281).
  Evidence for the pathway: experimental (PMID:22102281)

Pathway: Carbohydrate biosynthesis in Botrytis cinerea (Noble rot fungus) (Botryotinia fuckeliana).
